Vezf1: innate immunity interactions
Curated in InnateDB. Organism: Mus musculus.

Irf8 interacts with Vezf1 (physical association; Vezf1 dna). chromatin immunoprecipitation array, macrophage, ascites, PMID 21731497